hsa-miR-892b
Homo sapiens, miRTarBase

Content: experimentally tested microRNA to target interactions; genes are those of the organism named

Repressed targets with strong evidence (6):
- ZFAS1 (ZNFX1 antisense RNA 1): Luciferase reporter assay, Western blotting, Microarray, qRT-PCR; PMID 31851778
- TRAF2 (TNF receptor associated factor 2): Immunoprecipitaion, Luciferase reporter assay, qRT-PCR, Western blot; PMID 26747895
- LPAR1 (lysophosphatidic acid receptor 1): Luciferase reporter assay, Western blotting, Microarray, qRT-PCR; PMID 31851778
- MAP3K7 (mitogen-activated protein kinase kinase kinase 7): Immunoprecipitaion, Luciferase reporter assay, qRT-PCR, Western blot; PMID 26747895
- TAB3 (TGF-beta activated kinase 1 (MAP3K7) binding protein 3): Immunoprecipitaion, Luciferase reporter assay, qRT-PCR, Western blot; PMID 26747895
- MCL1 (MCL1 apoptosis regulator, BCL2 family member): Luciferase reporter assay, Western blot (site gagAACAGGAAAGUGGCCAGUa); PMID 20829195

Tested and not found to be a functional target (2):
- CDK2 (cyclin dependent kinase 2): Immunoblot; PMID 27573859
- CCNE1 (cyclin E1): Immunoblot; PMID 27573859

Weak evidence from EMSA, PMID 27573859 (1):
SP1

Weak evidence from HITS-CLIP, PMID 19536157 (5):
- RPL34 (ribosomal protein L34)
- AGO1 (argonaute RISC component 1)
- CACNA1E (calcium voltage-gated channel subunit alpha1 E)
- NQO2 (N-ribosyldihydronicotinamide:quinone dehydrogenase 2)
- ZNF24 (zinc finger protein 24)

Weak evidence from HITS-CLIP, PMID 23313552 (5):
- EDEM3 (ER degradation enhancing alpha-mannosidase like protein 3)
- KDSR (3-ketodihydrosphingosine reductase)
- NSD1 (nuclear receptor binding SET domain protein 1)
- SANBR (SANT and BTB domain regulator of CSR)
- UTP18 (UTP18 small subunit processome component)

Weak evidence from HITS-CLIP, PMID 23824327 (9):
- FAM221B (family with sequence similarity 221 member B)
- TP53INP1 (tumor protein p53 inducible nuclear protein 1)
- LYPLA1 (lysophospholipase 1)
- BCORL1 (BCL6 corepressor like 1)
- TIMM10 (translocase of inner mitochondrial membrane 10)
- TWSG1 (twisted gastrulation BMP signaling modulator 1)
- PLEKHA2 (pleckstrin homology domain containing A2)
- GATA6 (GATA binding protein 6)
- ZNF384 (zinc finger protein 384)

Weak evidence from HITS-CLIP, PMID 27418678 (1):
MAP3K3

Weak evidence from Immunoblot, PMID 27573859 (3):
MMP9 CCND1 CDK6

Weak evidence from PAR-CLIP, PMID 20371350 (6):
- IGFBP5 (insulin like growth factor binding protein 5)
- PMAIP1 (phorbol-12-myristate-13-acetate-induced protein 1)
- RBL1 (RB transcriptional corepressor like 1)
- RPLP0 (ribosomal protein lateral stalk subunit P0)
- SPRTN (SprT-like N-terminal domain)
- UBE2N (ubiquitin conjugating enzyme E2 N)

Weak evidence from PAR-CLIP, PMID 21572407 (2):
- SERPINH1 (serpin family H member 1)
- MED21 (mediator complex subunit 21)

Weak evidence from PAR-CLIP, PMID 22012620 (8):
YY1, LPGAT1, RIC8A, LDHD, RNASEH1, ADIPOR2, MECP2, CLPB

Weak evidence from PAR-CLIP, PMID 22100165 (1):
FNBP1

Weak evidence from PAR-CLIP, PMID 22291592 (1):
- RGMA (repulsive guidance molecule BMP co-receptor a)

Weak evidence from PAR-CLIP, PMID 23446348 (6):
KLHL42, DCAF7, GRM5, TCF7L2, DNAJB9, TRAM2

Weak evidence from PAR-CLIP, PMID 23592263 (5):
MAPK8, IGF2BP3, LAMC1, DAZAP2, DDAH1

Weak evidence from PAR-CLIP, PMID 24398324 (7):
ABI2, EBAG9, KRAS, LYRM2, MSANTD2, NAPEPLD, ZMAT3

Weak evidence from PAR-CLIP, PMID 26701625 (4):
ATG2A, PPIP5K1, SEC24C, TTC22

Weak evidence from PAR-CLIP, PMID 27292025 (1):
TBC1D14
